Pathway figure: Laminin-511 Activates the Human Induced Pluripotent Stem Cell Survival via A6B1 Integrin-Fyn-RhoA-ROCK Signaling
Paper: Laminin-511 Activates the Human Induced Pluripotent Stem Cell Survival via α6β1 Integrin-Fyn-RhoA-ROCK Signaling. Yoshiki Nakashima, et al. Stem Cells Dev.  November 2022;31(21-22):706-719. PMC9700348, F1
Automatic matches of the figure's words to Homo sapiens gene names (unchecked): CDH1, RAC1, RHO, FYN
Automatic matches of the figure's words to Mus musculus gene names (unchecked): Cdh1, Rac1, Rho, Fyn

Caption: Fyn-RhoA-ROCK signaling (on laminin-511). In cultures using laminin-511 scaffolds, the E-cadherin-α6β1 integrin signaling pathway regulates hiPSC cell death. PI3K signaling promotes the expression of Rac1, which binds to cadherin, inhibiting cadherin endocytosis and increasing the expression of cadherin on the plasma membrane. When α6β1 integrin binds to laminin-511, Fyn-RhoA-ROCK signaling is induced. As a result, ROCK-induced hiPSC cell death is inhibited. This figure is a modified version of an illustration in our previous article []. hiPSC, human induced pluripotent stem cells; PI3K, phosphatidylinositol 3-kinase.
